Complex: Brain-specific SWI/SNF ATP-dependent chromatin remodeling complex, ARID1B-SMARCA4 variant
Organism: Homo sapiens
Complex Portal accession: CPX-1221
Also called: brain-specific BAF ATP-dependent chromatin remodeling complex; brain-specific SWI/SNF ATP-dependent chromatin remodelling complex; brain-specific Brahma complex; brain-specific SWI/SNF complex; brain-specific SWItch/Sucrose Non-Fermentable complex; brain-specific BAF complex; brain-specific BRG1-associated factors complex; brain-specific BRM-associated factors complex; brain-specific mSWI/SNF complex; bBAF complex

An ATP-dependent chromatin remodeling complex which is recruited to tissue- and lineage-specific promoters and enhancers of target genes and then alters chromatin structure. The precise process is undefined but the complex appears to reduce the superhelicity of the promoter region DNA around nucleosomes and may produce short DNA loops that are detached from the the nucleosomes, enabling access to the promoter region for a range of transcription factors and the pre-initiation complex (PIC). The complex also plays a role in double-strand break and nucleotide excision repair mechanisms and in the decatenation of newly replicated sister chromatids, a requirement for proper chromosome segregation during mitosis. Also targeted to chromatin by phosphatidylinositol-4,5-bisphosphate which promotes the complex binding to actin filaments. The complex additionally interacts with a range of nuclear receptors and the vitamin D receptor (VDR, P11473) via SMARCD subunits. Regulates cell differentiation specifically in post-mitotic brain tissue. In this variant of the complex transcriptional activation is probably driven by the presence of the ARID1B subunit. Removes Polycomb repressive complex 1 and 2 (PRC1 & PRC2) resulting in promoter activation via deubiquitination of H2AK119 and demethylation of H3K27. Activates, among others, transcription of oestrogen-responsive genes, glucocorticoid receptor-dependent genes and genes activating the Notch-signalling pathway. The SWI/SNF complexes have been reported as consisting of 8 to 14 subunits. It is likely that the two ATPases, SMARCA2/BRM (CPX-1220) and SMARCA4/BRG1 (this complex) do not co-occur in the same complex. In contrast to the neuron-specific SWI/SNF complex the brain-specific SWI/SNF complex misses core subunit SMARCC1 (Q92922) and alternative subunits ACTL6A (O96019), SMARCD1 (Q96GM5) or SMARCD3 (Q6STE5). May contain pBAF-specific subunit PBRM1 (BAF180, Q86U86). Mutations in several subunits affect tissue and developmental processes such as nervous system and cardiac development and maintenance of pluripotency resulting in tumorigenesis or the development of intellectual disorders.

Properties: MW approximately 2 MDa. May contain 2 instances of each subunit as calculated total MW for all subunits is approximately 1 MDa. While the complex is recruited to chromatin by lineage-specific transcription factors it also binds directly to the DNA via several of its subunits, such as ARID1B, SMARCB1 and SMARCE1. SMARCE1 also has DNA binding-bending activity.

Gene Ontology: regulation of G1/S transition of mitotic cell cycle (GO:2000045); positive regulation of double-strand break repair (GO:2000781); regulation of nucleotide-excision repair (GO:2000819); bBAF complex (GO:0140092); chromatin remodeling (GO:0006338); double-stranded DNA binding (GO:0003690); ATPase activity (GO:0016887); chromatin (GO:0000785); regulation of mitotic metaphase/anaphase transition (GO:0030071); ATP binding (GO:0005524); DNA binding, bending (GO:0008301); phosphatidylinositol-4,5-bisphosphate binding (GO:0005546); positive regulation of cell differentiation (GO:0045597); regulation of transcription from RNA polymerase II promoter (GO:0006357); regulation of G0 to G1 transition (GO:0070316); ATPase-dependent chromatin remodeler activity (GO:0140658)

Components:
- ACTL6B (Actin-like protein 6B, UniProt O94805)
- SMARCA4 (SWI/SNF-related matrix-associated actin-dependent regulator of chromatin subfamily A member 4, UniProt P51532)
- ACTB (Actin, cytoplasmic 1, UniProt P60709)
- SMARCB1 (SWI/SNF-related matrix-associated actin-dependent regulator of chromatin subfamily B member 1, UniProt Q12824)
- ARID1B (AT-rich interactive domain-containing protein 1B, UniProt Q8NFD5)
- SMARCC2 (SWI/SNF complex subunit SMARCC2, UniProt Q8TAQ2)
- SMARCD2 (SWI/SNF-related matrix-associated actin-dependent regulator of chromatin subfamily D member 2, UniProt Q92925)
- SMARCE1 (SWI/SNF-related matrix-associated actin-dependent regulator of chromatin subfamily E member 1, UniProt Q969G3)

Disease: Coffin-Siris syndrome (CSS) [MONDO:0015452]: a rare congenital multi-systemic genetic disorder characterized by aplasia or hypoplasia of the distal phalanx or nail of the fifth digit, developmental delay, intellectual disability, coarse facial features, and other variable clinical manifestations.; Intellectual disability-sparse hair-brachydactyly syndrome [MONDO:0011053]: a very rare condition of unknown etiology consisting of short stature, hypotrichosis, brachydactyly with cone-shaped epiphyses, epilepsy and severe mental delay. After the initial delineation of this syndrome by Nicolaides and Baraitser in 1993, only five more patients were published in the literature up to now.; Cancer [MONDO:0004992]: a variety of mutations in several subunits can cause a wide range of cancers. Mutations in the BGM homologue BRG1 (P51532) are particularly linked to tumorigenesis.
EC: 3.6.4
Evidence: biological system reconstruction evidence based on inference from background scientific knowledge used in manual assertion (ECO:0005547)
References: PMID 11790558, PMID 18809673, PMID 23644491, PMID 11073988, PMID 9843504, PMID 28408647, PMID 10884406, PMID 9845365, PMID 12620226, PMID 28695822